Target: EXOSC8
Organism: Homo sapiens
Identifier: Q96B26
Protein name: Exosome complex component RRP43

Regulation collected from pathway and interaction resources:
1. E2F1 (Transcription factor E2F1) activates EXOSC8 [ACSN, SPIKE; PMID 12909625, 18319725]
2. E2F4 (Transcription factor E2F4) activates EXOSC8 [ACSN, SPIKE; PMID 12909625, 18319725]
3. E2F6 (Transcription factor E2F6) activates EXOSC8 [ACSN, SPIKE; PMID 12909625, 18319725]
4. E2F4 (Transcription factor E2F4) regulates transcription of EXOSC8 [HTRIdb, PAZAR, ReMap, DoRothEA confidence B; PMID 17531812]
5. MYC (Myc proto-oncogene protein) induces transcription of EXOSC8 [DoRothEA-A, HTRI, HTRIdb, TFactS, DoRothEA confidence A; PMID 12747840]
6. Binding partners, no direction known: CWC22 [HPRD, SPIKE; PMID 15231747]; DIS3 [HINT, HPRD, Lit-BM-17, SPIKE; PMID 20531386, 11719186, 15231747]; DUSP23 [HINT, HuRI, IntAct; PMID 25910212, 25416956, 32296183]; EXOSC1 [HINT, HuRI, IntAct, Lit-BM-17, SPIKE; PMID 17174896, 25043052, 26496610, 29906447, 33961781, 34133714, 15231747, 32296183, 26186194, 17145710]; EXOSC10 [HINT, HPRD, IntAct, Lit-BM-17, SPIKE; PMID 21255825, 29906447, 33961781, 15231747, 26186194, 17145710]; EXOSC2 [HINT, HPRD; PMID 17545563, 26496610, 33961781, 11719186]; EXOSC3 [HINT, IntAct, Lit-BM-17, SPIKE; PMID 20531389, 21255825, 33961781, 15231747, 26186194, 17145710]; EXOSC4 [HINT, HPRD; PMID 11719186, 20531386, 26496610, 33961781]; EXOSC5 [HINT, HPRD, HuRI, IntAct, Lit-BM-17, SPIKE; PMID 11719186, 12419256, 17174896, 26496610, 29906447, 30047866, 33961781, 34133714, 15231747, 25416956, 31515488, 32296183, 26186194, 17145710]; EXOSC6 [HINT, HPRD, Lit-BM-17; PMID 11719186, 12419256, 17174896, 29906447, 30047866, 15231747]; EXOSC7 [HINT, HPRD; PMID 11719186, 33961781, 34133714]; EXOSC8 [HPRD, HuRI, IntAct; PMID 15231747, 25416956, 32296183]; EXOSC9 [HINT, HPRD; PMID 11719186, 12788944, 17174896, 26496610, 29906447, 30047866, 33961781]; FAM90A1 [HuRI, IntAct; PMID 25416956, 32296183]; FHOD1 [HPRD, SPIKE; PMID 15231747, 17145710]; FOXN3 [HPRD, SPIKE; PMID 15231747, 17145710]; LSM1 [HPRD, SPIKE; PMID 15231747, 17145710]; LSM7 [HPRD, SPIKE; PMID 15231747, 17145710]; MKRN1 [HPRD, SPIKE; PMID 15231747, 17145710]; MPHOSPH6 [HINT, HPRD; PMID 28877463, 33961781, 11719186]; OTUD4 [HuRI, IntAct; PMID 25416956, 32296183]; RASSF1 [HPRD, SPIKE; PMID 15231747]; RPP14 [HINT, HPRD, HuRI; PMID 11158571, 11929972]; SLAIN1 [HINT, HuRI; PMID 34133714]; SNRPB [HINT, HuRI; PMID 34133714]; SNRPC [HINT, HuRI; PMID 34133714]; TFAP4 [HuRI, IntAct; PMID 25416956, 32296183]; TXNDC17 [HuRI, IntAct; PMID 25416956, 32296183]; TXNDC9 [HuRI, IntAct; PMID 25416956, 32296183]; UPF2 [HPRD, SPIKE; PMID 15231747]
7. Binding partners, no direction known: XRN2 [HPRD, SPIKE; PMID 15231747, 17145710]; ZFP36 [HPRD, SPIKE; PMID 15231747, 17145710]

Intercellular roles and location: intracellular